Tmem64 (MGI:MGI:2140359)
GO-CAM causal activity model. Organism: Mus musculus.

Annotated activities:
- Tmem64 acts causally upstream of or within positive regulation of osteoclast differentiation [mutant phenotype: PMID 23395171]
- Tmem64 acts causally upstream of or within regulation of cytosolic calcium ion concentration (occurs in osteoclast) [mutant phenotype: PMID 23395171]
- Tmem64 acts causally upstream of or within regulation of ATP-dependent activity (input Atp2a2) [mutant phenotype: PMID 23395171]
- Tmem64 acts causally upstream of or within positive regulation of bone resorption [mutant phenotype: PMID 23395171]
- Tmem64 has protein binding; input Atp2a2; occurs in osteoclast [physical interaction: PMID 23395171]
- Tmem64 has protein binding; input Pdia3; occurs in osteoclast [physical interaction: PMID 23395171]
Other statements:
- Tmem64 (located in endoplasmic reticulum) [direct assay: PMID 23395171]